Pathway figure: Working model for the role of CCN6 in breast cancer invasion
Paper: CCN6 (WISP3) decreases ZEB1-mediated EMT and invasion by attenuation of IGF-1 receptor signaling in breast cancer. Guadalupe Lorenzatti, et al. J Cell Sci. 2011 May 15;124(10):1752-1758. PMC3085438, F5
Text mining of the figure suggests these Homo sapiens genes: IGF1, ZEB1, CCN6, IGF1R, IRS1

Caption: Working model for the role of CCN6 in breast cancer invasion. Our data support the hypothesis that CCN6 regulates the levels and activity of IGF-1R signaling pathway in mammary epithelial cells. Low levels of CCN6, as found in aggressive invasive carcinomas of the breast, result in activation of IGF-1R signaling and increased ZEB1 levels and function.
